UDP-alpha-D-galactofuranose + Rhamnosyl-N-acetyl-glucosaminyl-decaprenyl diphosphate <=> UDP + Glycolipid 3
KEGG reaction R12078

## Equation
UDP-alpha-D-galactofuranose + Rhamnosyl-N-acetyl-glucosaminyl-decaprenyl diphosphate <=> UDP + Glycolipid 3

## Pathways
- Arabinogalactan biosynthesis - Mycobacterium (map00572)
- Metabolic pathways (map01100)

## Modules
- Galactofuranan biosynthesis, decaprenyl phosphate + UDP-GlcNAc (+ dTDP-Rha/UDP-Galf) => GL-5 (M00888)

## Enzymes
- rhamnopyranosyl-N-acetylglucosaminyl-diphospho-decaprenol beta-1,4/1,5-galactofuranosyltransferase (EC 2.4.1.287)

## Orthologs
- rhamnopyranosyl-N-acetylglucosaminyl-diphospho-decaprenol beta-1,3/1,4-galactofuranosyltransferase (glft1, K16649)
